Relations of Homo sapiens GSC in Comparative Toxicogenomics Database, through Pathway Commons
Gene-to-gene relations here were derived automatically, often by joining two papers through a shared chemical. They need not mean that one gene acts on the other.

GSC has its state changed by ABCC1 [PMID 12018890, 23052202, 26598702]; AQP9 [PMID 15336539, 16968895, 19100828, 23563754, 25953102, 26598702]; CSF3 [PMID 22940758, 26598702]; SLC2A1 [PMID 17064664, 26598702].
GSC is affected by Aflatoxin B2 alpha [PMID 30157460]; Arsenic [PMID 21291286]; Arsenic Trioxide [PMID 26598702]; Resveratrol [PMID 23557933]; aflatoxin B1 [PMID 27153756]; all-trans-retinoic acid [PMID 23724009, 31600526]; arsenite(3-) [PMID 23974009]; benzo[a]pyrene [PMID 27901495, 30157460, 30659931]; benzo[e]pyrene [PMID 30157460]; butanal [PMID 26079696]; cyclosporin A [PMID 33631201]; ethanol [PMID 23378141]; folic acid [PMID 23378141]; fonofos [PMID 22847954]; methapyrilene [PMID 30157460]; mianserin [PMID 24154490]; parathion [PMID 22847954]; pentanal [PMID 26079696]; terbufos [PMID 22847954]; valproic acid [PMID 15901671, 23527032, 25979313].